ergosterol = vitamin D2
Rhea reaction RHEA:33827

Left side:
- ergosterol: CHEBI:16933; formula C28H44O, charge 0; SMILES CC(C)[C@@H](C)/C=C/[C@@H](C)[C@H]1CC[C@H]2C3=CC=C4C[C@@H](O)CC[C@]4(C)[C@H]3CC[C@]12C
Right side:
- vitamin D2: CHEBI:28934; formula C28H44O, charge 0; SMILES C=C1CC[C@H](O)C/C1=C/C=C1\CCC[C@]2(C)[C@@H]([C@H](C)/C=C/[C@H](C)C(C)C)CC[C@@H]12
Reaction SMILES (left to right): [H][C@@]12CC[C@]([H])([C@H](C)/C=C/[C@H](C)C(C)C)[C@@]1(C)CC[C@@]1([H])/C2=C\C=C2\C[C@@H](O)CC[C@@]21C>>[H][C@@]12CC[C@]([H])([C@H](C)/C=C/[C@H](C)C(C)C)[C@@]1(C)CCC/C2=C\C=C1\C[C@@H](O)CCC1=C
Status: approved, chemically balanced.
Cross-references: KEGG R03677
Comment: Vitamin D2 production from ergosterol can be induced by UV light.

Literature: PMID:18522400
